# T-box(Met) regulon

Organism: Clostridium botulinum A str. ATCC 3502
Source: RegPrecise 3
Regulator type: RNA regulatory element
Size: 1 genes in 1 operons
Method: comparative genomics reconstruction; positions are relative to the first gene's start codon

Regulated operons:
- metS. Element: TAAATGCTATGAAGG... at -302 (score 93.8). Genes: metS (CBO0075): Methionyl-tRNA synthetase (EC 6.1.1.10).

Biological process: Amino acid metabolism
Effector: Met-tRNA
Regulator family: RF00230
Regulog: T-box(Met) - Clostridiaceae
